Curated chemical-gene interactions, Comparative Toxicogenomics Database (part 4 of 5)
Organism: Boreogadus saida

- [Benzo(a)pyrene co-treated with the compound] results in decreased expression of NRP1 mRNA (PMID 34015484)
- [Benzo(a)pyrene co-treated with the compound] results in increased expression of NSDHL mRNA (PMID 34015484)
- [Benzo(a)pyrene co-treated with the compound] results in increased expression of NTN4 mRNA (PMID 34015484)
- [Benzo(a)pyrene co-treated with the compound] results in decreased expression of NTNG1 mRNA (PMID 34015484)
- [Benzo(a)pyrene co-treated with the compound] results in increased expression of NUAK2 mRNA (PMID 34015484)
- [Benzo(a)pyrene co-treated with the compound] results in decreased expression of NUPR1 mRNA (PMID 34015484)
- [Benzo(a)pyrene co-treated with the compound] results in decreased expression of NXNL2 mRNA (PMID 34015484)
- [Benzo(a)pyrene co-treated with the compound] results in decreased expression of NXPE3 mRNA (PMID 34015484)
- [Benzo(a)pyrene co-treated with the compound] results in increased expression of NYX mRNA (PMID 34015484)
- [Benzo(a)pyrene co-treated with the compound] results in increased expression of OBSCN mRNA (PMID 34015484)
- [Benzo(a)pyrene co-treated with the compound] results in decreased expression of OGN mRNA (PMID 34015484)
- [Benzo(a)pyrene co-treated with the compound] results in increased expression of OPRD1 mRNA (PMID 34015484)
- [Benzo(a)pyrene co-treated with the compound] results in decreased expression of ORMDL1 mRNA (PMID 34015484)
- [Benzo(a)pyrene co-treated with the compound] results in decreased expression of OSBPL1A mRNA (PMID 34015484)
- [Benzo(a)pyrene co-treated with the compound] results in increased expression of OSBPL7 mRNA (PMID 34015484)
- [Benzo(a)pyrene co-treated with the compound] results in increased expression of OTOG mRNA (PMID 34015484)
- [Benzo(a)pyrene co-treated with the compound] results in decreased expression of OTUD7A mRNA (PMID 34015484)
- [Benzo(a)pyrene co-treated with the compound] results in decreased expression of OXT mRNA (PMID 34015484)
- [Benzo(a)pyrene co-treated with the compound] results in decreased expression of P2RY1 mRNA (PMID 34015484)
- [Benzo(a)pyrene co-treated with the compound] results in decreased expression of P2RY11 mRNA (PMID 34015484)
- [Benzo(a)pyrene co-treated with the compound] results in decreased expression of P2RY4 mRNA (PMID 34015484)
- [Benzo(a)pyrene co-treated with the compound] results in decreased expression of PACS2 mRNA (PMID 34015484)
- [Benzo(a)pyrene co-treated with the compound] results in decreased expression of PAFAH1B2 mRNA (PMID 34015484)
- [Benzo(a)pyrene co-treated with the compound] results in decreased expression of PAH mRNA (PMID 34015484)
- [Benzo(a)pyrene co-treated with the compound] results in decreased expression of PALM mRNA (PMID 34015484)
- [Benzo(a)pyrene co-treated with the compound] results in decreased expression of PALM3 mRNA (PMID 34015484)
- [Benzo(a)pyrene co-treated with the compound] results in decreased expression of PANK4 mRNA (PMID 34015484)
- [Benzo(a)pyrene co-treated with the compound] results in decreased expression of PAPLN mRNA (PMID 34015484)
- [Benzo(a)pyrene co-treated with the compound] results in increased expression of PAQR6 mRNA (PMID 34015484)
- [Benzo(a)pyrene co-treated with the compound] results in decreased expression of PARD3 mRNA (PMID 34015484)
- [Benzo(a)pyrene co-treated with the compound] results in decreased expression of PARL mRNA (PMID 34015484)
- [Benzo(a)pyrene co-treated with the compound] results in decreased expression of PCNX1 mRNA (PMID 34015484)
- [Benzo(a)pyrene co-treated with the compound] results in decreased expression of PDCD4 mRNA (PMID 34015484)
- [Benzo(a)pyrene co-treated with the compound] results in increased expression of PDE4A mRNA (PMID 34015484)
- [Benzo(a)pyrene co-treated with the compound] results in increased expression of PDE4C mRNA (PMID 34015484)
- [Benzo(a)pyrene co-treated with the compound] results in decreased expression of PDE4D mRNA (PMID 34015484)
- [Benzo(a)pyrene co-treated with the compound] results in decreased expression of PDE9A mRNA (PMID 34015484)
- [Benzo(a)pyrene co-treated with the compound] results in increased expression of PDGFB mRNA (PMID 34015484)
- [Benzo(a)pyrene co-treated with the compound] results in decreased expression of PDLIM4 mRNA (PMID 34015484)
- [Benzo(a)pyrene co-treated with the compound] results in increased expression of PEPD mRNA (PMID 34015484)
- [Benzo(a)pyrene co-treated with the compound] results in decreased expression of PER1 mRNA (PMID 34015484)
- [Benzo(a)pyrene co-treated with the compound] results in increased expression of PER2 mRNA (PMID 34015484)
- [Benzo(a)pyrene co-treated with the compound] results in decreased expression of PEX5 mRNA (PMID 34015484)
- [Benzo(a)pyrene co-treated with the compound] results in decreased expression of PEX6 mRNA (PMID 34015484)
- [Benzo(a)pyrene co-treated with the compound] results in increased expression of PFKFB2 mRNA (PMID 34015484)
- [Benzo(a)pyrene co-treated with the compound] results in decreased expression of PFKFB4 mRNA (PMID 34015484)
- [Benzo(a)pyrene co-treated with the compound] results in increased expression of PGF mRNA (PMID 34015484)
- [Benzo(a)pyrene co-treated with the compound] results in increased expression of PGGHG mRNA (PMID 34015484)
- [Benzo(a)pyrene co-treated with the compound] results in increased expression of PHACTR1 mRNA (PMID 34015484)
- [Benzo(a)pyrene co-treated with the compound] results in increased expression of PHACTR3 mRNA (PMID 34015484)
- [Benzo(a)pyrene co-treated with the compound] results in decreased expression of PHOSPHO1 mRNA (PMID 34015484)
- [Benzo(a)pyrene co-treated with the compound] results in decreased expression of PHYHD1 mRNA (PMID 34015484)
- [Benzo(a)pyrene co-treated with the compound] results in decreased expression of PICALM mRNA (PMID 34015484)
- [Benzo(a)pyrene co-treated with the compound] results in increased expression of PIGO mRNA (PMID 34015484)
- [Benzo(a)pyrene co-treated with the compound] results in increased expression of PIM1 mRNA (PMID 34015484)
- [Benzo(a)pyrene co-treated with the compound] results in increased expression of PISD mRNA (PMID 34015484)
- [Benzo(a)pyrene co-treated with the compound] results in increased expression of PITRM1 mRNA (PMID 34015484)
- [Benzo(a)pyrene co-treated with the compound] results in increased expression of PKP1 mRNA (PMID 34015484)
- [Benzo(a)pyrene co-treated with the compound] results in increased expression of PLA2G12B mRNA (PMID 34015484)
- [Benzo(a)pyrene co-treated with the compound] results in increased expression of PLA2G4A mRNA (PMID 34015484)
- [Benzo(a)pyrene co-treated with the compound] results in decreased expression of PLA2G6 mRNA (PMID 34015484)
- [Benzo(a)pyrene co-treated with the compound] results in increased expression of PLCB1 mRNA (PMID 34015484)
- [Benzo(a)pyrene co-treated with the compound] results in decreased expression of PLCB3 mRNA (PMID 34015484)
- [Benzo(a)pyrene co-treated with the compound] results in decreased expression of PLCD3 mRNA (PMID 34015484)
- [Benzo(a)pyrene co-treated with the compound] results in decreased expression of PLCL2 mRNA (PMID 34015484)
- [Benzo(a)pyrene co-treated with the compound] results in decreased expression of PLEKHA7 mRNA (PMID 34015484)
- [Benzo(a)pyrene co-treated with the compound] results in increased expression of PLEKHG5 mRNA (PMID 34015484)
- [Benzo(a)pyrene co-treated with the compound] results in decreased expression of PLEKHO2 mRNA (PMID 34015484)
- [Benzo(a)pyrene co-treated with the compound] results in decreased expression of PLPP2 mRNA (PMID 34015484)
- [Benzo(a)pyrene co-treated with the compound] results in increased expression of PLRG1 mRNA (PMID 34015484)
- [Benzo(a)pyrene co-treated with the compound] results in decreased expression of PLTP mRNA (PMID 34015484)
- [Benzo(a)pyrene co-treated with the compound] results in increased expression of PMP22 mRNA (PMID 34015484)
- [Benzo(a)pyrene co-treated with the compound] results in increased expression of PNOC mRNA (PMID 34015484)
- [Benzo(a)pyrene co-treated with the compound] results in increased expression of PNP mRNA (PMID 34015484)
- [Benzo(a)pyrene co-treated with the compound] results in decreased expression of PNPLA3 mRNA (PMID 34015484)
- [Benzo(a)pyrene co-treated with the compound] results in decreased expression of PNPLA7 mRNA (PMID 34015484)
- [Benzo(a)pyrene co-treated with the compound] results in increased expression of POC1A mRNA (PMID 34015484)
- [Benzo(a)pyrene co-treated with the compound] results in increased expression of POLA1 mRNA (PMID 34015484)
- [Benzo(a)pyrene co-treated with the compound] results in decreased expression of POLK mRNA (PMID 34015484)
- [Benzo(a)pyrene co-treated with the compound] results in decreased expression of POU6F1 mRNA (PMID 34015484)
- [Benzo(a)pyrene co-treated with the compound] results in increased expression of PPARG mRNA (PMID 34015484)
- [Benzo(a)pyrene co-treated with the compound] results in increased expression of PPEF2 mRNA (PMID 34015484)
- [Benzo(a)pyrene co-treated with the compound] results in decreased expression of PPM1K mRNA (PMID 34015484)
- [Benzo(a)pyrene co-treated with the compound] results in decreased expression of PPM1L mRNA (PMID 34015484)
- [Benzo(a)pyrene co-treated with the compound] results in increased expression of PPME1 mRNA (PMID 34015484)
- [Benzo(a)pyrene co-treated with the compound] results in decreased expression of PPP1R3D mRNA (PMID 34015484)
- [Benzo(a)pyrene co-treated with the compound] results in increased expression of PPP1R9B mRNA (PMID 34015484)
- [Benzo(a)pyrene co-treated with the compound] results in increased expression of PPP2R2B mRNA (PMID 34015484)
- [Benzo(a)pyrene co-treated with the compound] results in increased expression of PPP2R2C mRNA (PMID 34015484)
- [Benzo(a)pyrene co-treated with the compound] results in decreased expression of PPP4R2 mRNA (PMID 34015484)
- [Benzo(a)pyrene co-treated with the compound] results in increased expression of PPRC1 mRNA (PMID 34015484)
- [Benzo(a)pyrene co-treated with the compound] results in decreased expression of PRAF2 mRNA (PMID 34015484)
- [Benzo(a)pyrene co-treated with the compound] results in decreased expression of PREX2 mRNA (PMID 34015484)
- [Benzo(a)pyrene co-treated with the compound] results in decreased expression of PRICKLE1 mRNA (PMID 34015484)
- [Benzo(a)pyrene co-treated with the compound] results in increased expression of PRICKLE2 mRNA (PMID 34015484)
- [Benzo(a)pyrene co-treated with the compound] results in decreased expression of PRKAG2 mRNA (PMID 34015484)
- [Benzo(a)pyrene co-treated with the compound] results in increased expression of PRKAG3 mRNA (PMID 34015484)
- [Benzo(a)pyrene co-treated with the compound] results in decreased expression of PRKCD mRNA (PMID 34015484)
- [Benzo(a)pyrene co-treated with the compound] results in decreased expression of PRKCE mRNA (PMID 34015484)
- [Benzo(a)pyrene co-treated with the compound] results in increased expression of PRLR mRNA (PMID 34015484)
- [Benzo(a)pyrene co-treated with the compound] results in decreased expression of PRODH mRNA (PMID 34015484)
- [Benzo(a)pyrene co-treated with the compound] results in decreased expression of PRR15L mRNA (PMID 34015484)
- [Benzo(a)pyrene co-treated with the compound] results in increased expression of PRSS35 mRNA (PMID 34015484)
- [Benzo(a)pyrene co-treated with the compound] results in decreased expression of PRXL2A mRNA (PMID 34015484)
- [Benzo(a)pyrene co-treated with the compound] results in increased expression of PSAT1 mRNA (PMID 34015484)
- [Benzo(a)pyrene co-treated with the compound] results in increased expression of PSTPIP2 mRNA (PMID 34015484)
- [Benzo(a)pyrene co-treated with the compound] results in increased expression of PTCHD3 mRNA (PMID 34015484)
- [Benzo(a)pyrene co-treated with the compound] results in increased expression of PTGER4 mRNA (PMID 34015484)
- [Benzo(a)pyrene co-treated with the compound] results in increased expression of PTGS2 mRNA (PMID 34015484)
- [Benzo(a)pyrene co-treated with the compound] results in decreased expression of PTK2 mRNA (PMID 34015484)
- [Benzo(a)pyrene co-treated with the compound] results in increased expression of PTPRB mRNA (PMID 34015484)
- [Benzo(a)pyrene co-treated with the compound] results in increased expression of PTPRU mRNA (PMID 34015484)
- [Benzo(a)pyrene co-treated with the compound] results in increased expression of PUM3 mRNA (PMID 34015484)
- [Benzo(a)pyrene co-treated with the compound] results in decreased expression of QKI mRNA (PMID 34015484)
- [Benzo(a)pyrene co-treated with the compound] results in increased expression of QRSL1 mRNA (PMID 34015484)
- [Benzo(a)pyrene co-treated with the compound] results in decreased expression of QSOX1 mRNA (PMID 34015484)
- [Benzo(a)pyrene co-treated with the compound] results in increased expression of QTGAL mRNA (PMID 34015484)
- [Benzo(a)pyrene co-treated with the compound] results in decreased expression of R3HDM4 mRNA (PMID 34015484)
- [Benzo(a)pyrene co-treated with the compound] results in decreased expression of RAB11FIP1 mRNA (PMID 34015484)
- [Benzo(a)pyrene co-treated with the compound] results in decreased expression of RAB15 mRNA (PMID 34015484)
- [Benzo(a)pyrene co-treated with the compound] results in decreased expression of RAB19 mRNA (PMID 34015484)
- [Benzo(a)pyrene co-treated with the compound] results in increased expression of RAB27B mRNA (PMID 34015484)
- [Benzo(a)pyrene co-treated with the compound] results in decreased expression of RAB30 mRNA (PMID 34015484)
- [Benzo(a)pyrene co-treated with the compound] results in decreased expression of RAB39B mRNA (PMID 34015484)
- [Benzo(a)pyrene co-treated with the compound] results in decreased expression of RAD9A mRNA (PMID 34015484)
- [Benzo(a)pyrene co-treated with the compound] results in increased expression of RAI1 mRNA (PMID 34015484)
- [Benzo(a)pyrene co-treated with the compound] results in decreased expression of RALGPS1 mRNA (PMID 34015484)
- [Benzo(a)pyrene co-treated with the compound] results in increased expression of RAMP1 mRNA (PMID 34015484)
- [Benzo(a)pyrene co-treated with the compound] results in decreased expression of RAP1GAP mRNA (PMID 34015484)
- [Benzo(a)pyrene co-treated with the compound] results in decreased expression of RAPGEF3 mRNA (PMID 34015484)
- [Benzo(a)pyrene co-treated with the compound] results in increased expression of RAPGEF5 mRNA (PMID 34015484)
- [Benzo(a)pyrene co-treated with the compound] results in decreased expression of RARRES3 mRNA (PMID 34015484)
- [Benzo(a)pyrene co-treated with the compound] results in increased expression of RASD1 mRNA (PMID 34015484)
- [Benzo(a)pyrene co-treated with the compound] results in decreased expression of RASL11A mRNA (PMID 34015484)
- [Benzo(a)pyrene co-treated with the compound] results in increased expression of RASL11B mRNA (PMID 34015484)
- [Benzo(a)pyrene co-treated with the compound] results in increased expression of RASSF5 mRNA (PMID 34015484)
- [Benzo(a)pyrene co-treated with the compound] results in decreased expression of RBBP4 mRNA (PMID 34015484)
- [Benzo(a)pyrene co-treated with the compound] results in decreased expression of RBBP8 mRNA (PMID 34015484)
- [Benzo(a)pyrene co-treated with the compound] results in increased expression of RBM42 mRNA (PMID 34015484)
- [Benzo(a)pyrene co-treated with the compound] results in decreased expression of RBMS2 mRNA (PMID 34015484)
- [Benzo(a)pyrene co-treated with the compound] results in decreased expression of RBMS3 mRNA (PMID 34015484)
- [Benzo(a)pyrene co-treated with the compound] results in decreased expression of RBP5 mRNA (PMID 34015484)
- [Benzo(a)pyrene co-treated with the compound] results in decreased expression of RBPJL mRNA (PMID 34015484)
- [Benzo(a)pyrene co-treated with the compound] results in decreased expression of RBPMS mRNA (PMID 34015484)
- [Benzo(a)pyrene co-treated with the compound] results in increased expression of RDH10 mRNA (PMID 34015484)
- [Benzo(a)pyrene co-treated with the compound] results in decreased expression of RDH8 mRNA (PMID 34015484)
- [Benzo(a)pyrene co-treated with the compound] results in decreased expression of RECQL4 mRNA (PMID 34015484)
- [Benzo(a)pyrene co-treated with the compound] results in increased expression of REL mRNA (PMID 34015484)
- [Benzo(a)pyrene co-treated with the compound] results in increased expression of RELT mRNA (PMID 34015484)
- [Benzo(a)pyrene co-treated with the compound] results in increased expression of RETREG1 mRNA (PMID 34015484)
- [Benzo(a)pyrene co-treated with the compound] results in decreased expression of RFNG mRNA (PMID 34015484)
- [Benzo(a)pyrene co-treated with the compound] results in decreased expression of RFXANK mRNA (PMID 34015484)
- [Benzo(a)pyrene co-treated with the compound] results in increased expression of RGCC mRNA (PMID 34015484)
- [Benzo(a)pyrene co-treated with the compound] results in increased expression of RGMA mRNA (PMID 34015484)
- [Benzo(a)pyrene co-treated with the compound] results in decreased expression of RGS13 mRNA (PMID 34015484)
- [Benzo(a)pyrene co-treated with the compound] results in decreased expression of RHBDD3 mRNA (PMID 34015484)
- [Benzo(a)pyrene co-treated with the compound] results in increased expression of RHOF mRNA (PMID 34015484)
- [Benzo(a)pyrene co-treated with the compound] results in increased expression of RILP mRNA (PMID 34015484)
- [Benzo(a)pyrene co-treated with the compound] results in increased expression of RIN2 mRNA (PMID 34015484)
- [Benzo(a)pyrene co-treated with the compound] results in decreased expression of RIPK3 mRNA (PMID 34015484)
- [Benzo(a)pyrene co-treated with the compound] results in increased expression of RIPK4 mRNA (PMID 34015484)
- [Benzo(a)pyrene co-treated with the compound] results in increased expression of RLBP1 mRNA (PMID 34015484)
- [Benzo(a)pyrene co-treated with the compound] results in increased expression of RMP24 mRNA (PMID 34015484)
- [Benzo(a)pyrene co-treated with the compound] results in decreased expression of RNA5SP84 mRNA (PMID 34015484)
- [Benzo(a)pyrene co-treated with the compound] results in decreased expression of RND3 mRNA (PMID 34015484)
- [Benzo(a)pyrene co-treated with the compound] results in decreased expression of RNF213 mRNA (PMID 34015484)
- [Benzo(a)pyrene co-treated with the compound] results in decreased expression of RNF24 mRNA (PMID 34015484)
- [Benzo(a)pyrene co-treated with the compound] results in decreased expression of ROBO1 mRNA (PMID 34015484)
- [Benzo(a)pyrene co-treated with the compound] results in decreased expression of RPAP1 mRNA (PMID 34015484)
- [Benzo(a)pyrene co-treated with the compound] results in increased expression of RPGRIP1 mRNA (PMID 34015484)
- [Benzo(a)pyrene co-treated with the compound] results in increased expression of RPL5 mRNA (PMID 34015484)
- [Benzo(a)pyrene co-treated with the compound] results in increased expression of RPS6KB1 mRNA (PMID 34015484)
- [Benzo(a)pyrene co-treated with the compound] results in decreased expression of RRAS mRNA (PMID 34015484)
- [Benzo(a)pyrene co-treated with the compound] results in increased expression of RSBN1 mRNA (PMID 34015484)
- [Benzo(a)pyrene co-treated with the compound] results in increased expression of RSPH9 mRNA (PMID 34015484)
- [Benzo(a)pyrene co-treated with the compound] results in increased expression of RSPO3 mRNA (PMID 34015484)
- [Benzo(a)pyrene co-treated with the compound] results in increased expression of RTN1 mRNA (PMID 34015484)
- [Benzo(a)pyrene co-treated with the compound] results in increased expression of RTN4RL2 mRNA (PMID 34015484)
- [Benzo(a)pyrene co-treated with the compound] results in increased expression of RTTN mRNA (PMID 34015484)
- [Benzo(a)pyrene co-treated with the compound] results in increased expression of RUNX2 mRNA (PMID 34015484)
- [Benzo(a)pyrene co-treated with the compound] results in increased expression of RUNX3 mRNA (PMID 34015484)
- [Benzo(a)pyrene co-treated with the compound] results in decreased expression of RXRG mRNA (PMID 34015484)
- [Benzo(a)pyrene co-treated with the compound] results in increased expression of S1PR1 mRNA (PMID 34015484)
- [Benzo(a)pyrene co-treated with the compound] results in decreased expression of SACS mRNA (PMID 34015484)
- [Benzo(a)pyrene co-treated with the compound] results in decreased expression of SAMD13 mRNA (PMID 34015484)
- [Benzo(a)pyrene co-treated with the compound] results in decreased expression of SANBR mRNA (PMID 34015484)
- [Benzo(a)pyrene co-treated with the compound] results in decreased expression of SASH3 mRNA (PMID 34015484)
- [Benzo(a)pyrene co-treated with the compound] results in decreased expression of SASS6 mRNA (PMID 34015484)
- [Benzo(a)pyrene co-treated with the compound] results in increased expression of SC5D mRNA (PMID 34015484)
- [Benzo(a)pyrene co-treated with the compound] results in increased expression of SCAMP5 mRNA (PMID 34015484)
- [Benzo(a)pyrene co-treated with the compound] results in decreased expression of SCARB1 mRNA (PMID 34015484)
- [Benzo(a)pyrene co-treated with the compound] results in increased expression of SCARF1 mRNA (PMID 34015484)
- [Benzo(a)pyrene co-treated with the compound] results in decreased expression of SCCPDH mRNA (PMID 34015484)
- [Benzo(a)pyrene co-treated with the compound] results in increased expression of SCD mRNA (PMID 34015484)
- [Benzo(a)pyrene co-treated with the compound] results in increased expression of SCG2 mRNA (PMID 34015484)
- [Benzo(a)pyrene co-treated with the compound] results in increased expression of SCG3 mRNA (PMID 34015484)
- [Benzo(a)pyrene co-treated with the compound] results in increased expression of SCIN mRNA (PMID 34015484)
- [Benzo(a)pyrene co-treated with the compound] results in increased expression of SCN4A mRNA (PMID 34015484)
- [Benzo(a)pyrene co-treated with the compound] results in decreased expression of SCRIB mRNA (PMID 34015484)
- [Benzo(a)pyrene co-treated with the compound] results in decreased expression of SCUBE2 mRNA (PMID 34015484)
- [Benzo(a)pyrene co-treated with the compound] results in increased expression of SCUBE3 mRNA (PMID 34015484)
- [Benzo(a)pyrene co-treated with the compound] results in increased expression of SDC2 mRNA (PMID 34015484)
- [Benzo(a)pyrene co-treated with the compound] results in increased expression of SDK2 mRNA (PMID 34015484)
- [Benzo(a)pyrene co-treated with the compound] results in decreased expression of SDR16C5 mRNA (PMID 34015484)
- [Benzo(a)pyrene co-treated with the compound] results in increased expression of SEC61A1 mRNA (PMID 34015484)
- [Benzo(a)pyrene co-treated with the compound] results in increased expression of SEC61G mRNA (PMID 34015484)
- [Benzo(a)pyrene co-treated with the compound] results in increased expression of SECISBP2L mRNA (PMID 34015484)
- [Benzo(a)pyrene co-treated with the compound] results in decreased expression of SELP mRNA (PMID 34015484)
- [Benzo(a)pyrene co-treated with the compound] results in increased expression of SEMA3C mRNA (PMID 34015484)
- [Benzo(a)pyrene co-treated with the compound] results in increased expression of SEMA4F mRNA (PMID 34015484)
- [Benzo(a)pyrene co-treated with the compound] results in decreased expression of SEMA4G mRNA (PMID 34015484)
- [Benzo(a)pyrene co-treated with the compound] results in increased expression of SEMA6A mRNA (PMID 34015484)
- [Benzo(a)pyrene co-treated with the compound] results in increased expression of SEMA6C mRNA (PMID 34015484)
- [Benzo(a)pyrene co-treated with the compound] results in increased expression of SEMA6D mRNA (PMID 34015484)
- [Benzo(a)pyrene co-treated with the compound] results in decreased expression of SENP5 mRNA (PMID 34015484)
- [Benzo(a)pyrene co-treated with the compound] results in decreased expression of SEPTIN4 mRNA (PMID 34015484)
- [Benzo(a)pyrene co-treated with the compound] results in decreased expression of SEPTIN9 mRNA (PMID 34015484)
- [Benzo(a)pyrene co-treated with the compound] results in decreased expression of SERAC1 mRNA (PMID 34015484)
- [Benzo(a)pyrene co-treated with the compound] results in increased expression of SERPINH1 mRNA (PMID 34015484)
- [Benzo(a)pyrene co-treated with the compound] results in decreased expression of SERPINI1 mRNA (PMID 34015484)
- [Benzo(a)pyrene co-treated with the compound] results in decreased expression of SESN1 mRNA (PMID 34015484)
- [Benzo(a)pyrene co-treated with the compound] results in decreased expression of SETD9 mRNA (PMID 34015484)
- [Benzo(a)pyrene co-treated with the compound] results in increased expression of SETDB2 mRNA (PMID 34015484)
- [Benzo(a)pyrene co-treated with the compound] results in increased expression of SEZ6L mRNA (PMID 34015484)
- [Benzo(a)pyrene co-treated with the compound] results in increased expression of SF3B2 mRNA (PMID 34015484)
- [Benzo(a)pyrene co-treated with the compound] results in decreased expression of SFMBT1 mRNA (PMID 34015484)
- [Benzo(a)pyrene co-treated with the compound] results in increased expression of SFXN5 mRNA (PMID 34015484)
- [Benzo(a)pyrene co-treated with the compound] results in decreased expression of SGF29 mRNA (PMID 34015484)
- [Benzo(a)pyrene co-treated with the compound] results in increased expression of SH2D1B mRNA (PMID 34015484)
- [Benzo(a)pyrene co-treated with the compound] results in increased expression of SH3GLB2 mRNA (PMID 34015484)
- [Benzo(a)pyrene co-treated with the compound] results in increased expression of SH3YL1 mRNA (PMID 34015484)
- [Benzo(a)pyrene co-treated with the compound] results in decreased expression of SHROOM1 mRNA (PMID 34015484)
- [Benzo(a)pyrene co-treated with the compound] results in increased expression of SIPA1 mRNA (PMID 34015484)
- [Benzo(a)pyrene co-treated with the compound] results in decreased expression of SIPA1L2 mRNA (PMID 34015484)
- [Benzo(a)pyrene co-treated with the compound] results in decreased expression of SIRT3 mRNA (PMID 34015484)
- [Benzo(a)pyrene co-treated with the compound] results in decreased expression of SIRT5 mRNA (PMID 34015484)
- [Benzo(a)pyrene co-treated with the compound] results in decreased expression of SKIC3 mRNA (PMID 34015484)
- [Benzo(a)pyrene co-treated with the compound] results in decreased expression of SLC12A5 mRNA (PMID 34015484)
- [Benzo(a)pyrene co-treated with the compound] results in decreased expression of SLC12A7 mRNA (PMID 34015484)
- [Benzo(a)pyrene co-treated with the compound] results in increased expression of SLC12A8 mRNA (PMID 34015484)
- [Benzo(a)pyrene co-treated with the compound] results in decreased expression of SLC13A5 mRNA (PMID 34015484)
- [Benzo(a)pyrene co-treated with the compound] results in increased expression of SLC16A6 mRNA (PMID 34015484)

Compound: Ethinyl Estradiol (MeSH D004997)
